# C1b-C2b:*-*:C1a+C1b-C1a+C2b; C1b-C2b:*-*:C1b+C1c-C2b+C1c
KEGG reaction class RC02237 (atom-type changes at the reaction centre, the different atoms and the matched atoms)

Substrate-product pairs:
* Valproic acid / 2-n-Propyl-3-pentenoic acid

Reactions:
* Valproic acid <=> 2-n-Propyl-3-pentenoic acid (R08337)
